Compound: Butoctamide hydrogen succinate
KEGG compound C12946
Also called: Butoctamide semisuccinate

Properties
- Formula: C16H29NO5
- Exact mass: 315.2046
- Mol weight: 315.4052

Comment
- Same as: D01498

Cross-references
- CAS: 32838-28-1
- PubChem: 583335
- ChEBI: 31326
- NIKKAJI: J22.674B
